Organism: Bacillus anthracis (strain A0248)

Member: 7-cyano-7-deazaguanine synthase, gene queC (BAA_1427), UniProt C3P4F6, EC 6.3.4.20
  7-carboxy-7-carbaguanine + NH4(+) + 2 ATP => 7-cyano-7-carbaguanine + 2 AMP + 2 diphosphate + 2 H(+) [RHEA:27982]
  7-carboxy-7-carbaguanine + ATP + H(+) => 7-carboxyadenylyl-7-carbaguanine + diphosphate [RHEA:85175]
  7-carboxyadenylyl-7-carbaguanine + NH4(+) => 7-amido-7-carbaguanine + AMP + 2 H(+) [RHEA:85179]
  7-amido-7-carbaguanine + ATP => 7-iminomethyladenylyl-7-carbaguanine + diphosphate [RHEA:85183]
  7-iminomethyladenylyl-7-carbaguanine => 7-cyano-7-carbaguanine + AMP + H(+) [RHEA:85187]
  Cofactors: Zn(2+)
  Evidence for the pathway: by sequence model

Pathway: 7-cyano-7-deazaguanine biosynthesis (purine metabolism) in Bacillus anthracis (strain A0248).
